Organism: Streptococcus thermophilus (strain CNRZ 1066)

Member: D-alanine--D-alanine ligase, gene ddl (str1583), UniProt Q5LYJ2, EC 6.3.2.4
  2 D-alanine + ATP = D-alanyl-D-alanine + ADP + phosphate + H(+) [RHEA:11224]
  Cofactors: Mg(2+), Mn(2+)
  Location: Cytoplasm
  Function: Cell wall formation.
  Evidence for the pathway: by sequence model
Member: Phospho-N-acetylmuramoyl-pentapeptide-transferase, gene mraY (str1700), UniProt Q5LY94, EC 2.7.8.13
  UDP-N-acetyl-alpha-D-muramoyl-L-alanyl-gamma-D-glutamyl-L-lysyl-D-alanyl-D-alanine + di-trans,octa-cis-undecaprenyl phosphate = Mur2Ac(oyl-L-Ala-gamma-D-Glu-L-Lys-D-Ala-D-Ala)-di-trans,octa-cis-undecaprenyl diphosphate + UMP [RHEA:21920]
  Cofactors: Mg(2+)
  Location: Cell membrane; Multi-pass membrane protein
  Function: Catalyzes the initial step of the lipid cycle reactions in the biosynthesis of the cell wall peptidoglycan: transfers peptidoglycan precursor phospho-MurNAc-pentapeptide from UDP-MurNAc-pentapeptide onto the lipid carrier undecaprenyl phosphate, yielding undecaprenyl-pyrophosphoryl-MurNAc-pentapeptide, known as lipid I.
  Evidence for the pathway: by sequence model
Member: UDP-N-acetylglucosamine 1-carboxyvinyltransferase 1, gene murA1 (str1167), UniProt Q5LZI4, EC 2.5.1.7
  phosphoenolpyruvate + UDP-N-acetyl-alpha-D-glucosamine = UDP-N-acetyl-3-O-(1-carboxyvinyl)-alpha-D-glucosamine + phosphate [RHEA:18681]
  Location: Cytoplasm
  Evidence for the pathway: by sequence model
Member: UDP-N-acetylglucosamine 1-carboxyvinyltransferase 2, gene murA2 (str1560), UniProt Q5LYL3, EC 2.5.1.7
  phosphoenolpyruvate + UDP-N-acetyl-alpha-D-glucosamine = UDP-N-acetyl-3-O-(1-carboxyvinyl)-alpha-D-glucosamine + phosphate [RHEA:18681]
  Location: Cytoplasm
  Evidence for the pathway: by sequence model
Member: UDP-N-acetylenolpyruvoylglucosamine reductase, gene murB (str1539), UniProt Q5LYN3, EC 1.3.1.98
  UDP-N-acetyl-alpha-D-muramate + NADP(+) = UDP-N-acetyl-3-O-(1-carboxyvinyl)-alpha-D-glucosamine + NADPH + H(+) [RHEA:12248]
  Cofactors: FAD
  Location: Cytoplasm
  Function: Cell wall formation.
  Evidence for the pathway: by sequence model
Member: UDP-N-acetylmuramate--L-alanine ligase, gene murC (str0239), UniProt Q5M1J9, EC 6.3.2.8
  UDP-N-acetyl-alpha-D-muramate + L-alanine + ATP = UDP-N-acetyl-alpha-D-muramoyl-L-alanine + ADP + phosphate + H(+) [RHEA:23372]
  Location: Cytoplasm
  Function: Cell wall formation.
  Evidence for the pathway: by sequence model
Member: UDP-N-acetylmuramoylalanine--D-glutamate ligase, gene murD (str0731), UniProt Q5M0D5, EC 6.3.2.9
  UDP-N-acetyl-alpha-D-muramoyl-L-alanine + D-glutamate + ATP = UDP-N-acetyl-alpha-D-muramoyl-L-alanyl-D-glutamate + ADP + phosphate + H(+) [RHEA:16429]
  Location: Cytoplasm
  Function: Cell wall formation. Catalyzes the addition of glutamate to the nucleotide precursor UDP-N-acetylmuramoyl-L-alanine (UMA).
  Evidence for the pathway: by sequence model
Member: UDP-N-acetylmuramoyl-L-alanyl-D-glutamate--L-lysine ligase, gene murE (str0349), UniProt Q5M1B4, EC 6.3.2.7
  UDP-N-acetyl-alpha-D-muramoyl-L-alanyl-D-glutamate + L-lysine + ATP = UDP-N-acetyl-alpha-D-muramoyl-L-alanyl-gamma-D-glutamyl-L-lysine + ADP + phosphate + H(+) [RHEA:17969]
  Location: Cytoplasm
  Function: Catalyzes the addition of L-lysine to the nucleotide precursor UDP-N-acetylmuramoyl-L-alanyl-D-glutamate (UMAG) in the biosynthesis of bacterial cell-wall peptidoglycan.
  Evidence for the pathway: by sequence model
Member: UDP-N-acetylglucosamine--N-acetylmuramyl-(pentapeptide) pyrophosphoryl-undecaprenol N-acetylglucosamine transferase, gene murG (str0732), UniProt Q5M0D4, EC 2.4.1.227
  Mur2Ac(oyl-L-Ala-gamma-D-Glu-L-Lys-D-Ala-D-Ala)-di-trans,octa-cis-undecaprenyl diphosphate + UDP-N-acetyl-alpha-D-glucosamine = beta-D-GlcNAc-(1->4)-Mur2Ac(oyl-L-Ala-gamma-D-Glu-L-Lys-D-Ala-D-Ala)-di-trans,octa-cis-undecaprenyl diphosphate + UDP + H(+) [RHEA:23192]
  Location: Cell membrane; Peripheral membrane protein; Cytoplasmic side
  Evidence for the pathway: by sequence model
Member: Glutamate racemase, gene murI (str0255), UniProt Q5M1I5, EC 5.1.1.3
  L-glutamate = D-glutamate [RHEA:12813]
  Function: Provides the (R)-glutamate required for cell wall biosynthesis.
  Evidence for the pathway: by sequence model

Pathway: peptidoglycan biosynthesis (cell wall biogenesis) in Streptococcus thermophilus (strain CNRZ 1066).
